[ribulose-bisphosphate carboxylase]-lysine N-methyltransferase
EC 2.1.1.127
Class: Transferases > Transferring one-carbon groups > Methyltransferases
Systematic name: S-adenosyl-L-methionine:[3-phospho-D-glycerate-carboxy-lyase (dimerizing)]-lysine N6-methyltransferase
Also called: rubisco methyltransferase; ribulose-bisphosphate-carboxylase/oxygenase N-methyltransferase; ribulose-1,5-bisphosphate carboxylase/oxygenase large subunit epsilonN-methyltransferase; S-adenosyl-L-methionine:[3-phospho-D-glycerate-carboxy-lyase (dimerizing)]-lysine 6-N-methyltransferase; RuBisCO methyltransferase; RuBisCO LSMT

## Reaction
* 3 S-adenosyl-L-methionine + [ribulose-1,5-bisphosphate carboxylase]-L-lysine = 3 S-adenosyl-L-homocysteine + [ribulose-1,5-bisphosphate carboxylase]-N6,N6,N6-trimethyl-L-lysine

## Reactions in KEGG
* 3 S-Adenosyl-L-methionine + [Ribulose-1,5-bisphosphate carboxylase]-L-lysine + H+ <=> 3 S-Adenosyl-L-homocysteine + [Ribulose-1,5-bisphosphate carboxylase]-N6,N6,N6-trimethyl-L-lysine (R05179)

## Substrates
* S-adenosyl-L-methionine; [ribulose-1,5-bisphosphate carboxylase]-L-lysine

## Products
* S-adenosyl-L-homocysteine; [ribulose-1,5-bisphosphate carboxylase]-N6,N6,N6-trimethyl-L-lysine

## Comment
* The enzyme catalyses three successive methylations of Lys-14 in the large subunits of hexadecameric higher plant ribulose-bisphosphate-carboxylase (EC 4.1.1.39). Only the three methylated form is observed [3]. The enzyme from pea (Pisum sativum) also three-methylates a specific lysine in the chloroplastic isoforms of fructose-bisphosphate aldolase (EC 4.1.2.13) [5].

## Orthologs
* [ribulose-bisphosphate carboxylase]/[fructose-bisphosphate aldolase]-lysine N-methyltransferase (RBCMT, K00592): Arabidopsis LSMT-L

## History
* EC 2.1.1.127 created 1999, modified 2012

## References
* Wang P et al. Affinity purification of ribulose-1,5-bisphosphate carboxylase/oxygenase large subunit epsilon N-methyltransferase. Protein Expr Purif 6:528-36 (1995) PMID:8527940
* Ying Z et al. Organization and characterization of the ribulose-1,5-bisphosphate carboxylase/oxygenase large subunit epsilon N-methyltransferase gene in tobacco. Plant Mol Biol 32:663-71 (1996) PMID:8980518
* Dirk LM et al. Kinetic manifestation of processivity during multiple methylations catalyzed by SET domain protein methyltransferases. Biochemistry 46:3905-15 (2007) PMID:17338551
* Magnani R et al. Polypeptide substrate specificity of PsLSMT. A set domain protein methyltransferase. J Biol Chem 282:27857-64 (2007) PMID:17635932
* Mininno M et al. Characterization of chloroplastic fructose 1,6-bisphosphate aldolases as lysine-methylated proteins in plants. J Biol Chem 287:21034-44 (2012) PMID:22547063
